Pathway figure: Molecular basis of Jusvinza’s mechanism of action on neutrophils
Paper: Proteomic Profile Regulated by the Immunomodulatory Jusvinza Drug in Neutrophils Isolated from Rheumatoid Arthritis Patients. Mabel Hernández-Cedeño, et al. Biomedicines. 2024 Dec;12(12). PMC11727316, F6
Possible Homo sapiens genes, matched automatically to the figure's text: TNFRSF14, HMGB1, TLR4, TIRAP, MYD88, LRRFIP2, TRAF2, TRAF5, IRAK4, IRAK1, TRAF6, HCLS1, TAB2, PTEN, CDC37, RELB, CASP1, MTDH, NLRP3, DBI, HELZ2, SNAI1, PLIN3, YBX1, HSF1, CXCL1, MMP1, FLI1, MMP10, CCL5, MBOAT7

Caption: Molecular basis of Jusvinza’s mechanism of action on neutrophils. Jusvinza treatment inhibits pro-inflammatory cytokine release and NETosis. Supporting Jusvinza’s anti-inflammatory effect, the proteomic profile includes several transcription factors (YBX1 and FLI1) and regulator proteins of the heat shock response (HSBP1) and the NF κB signaling pathway. The abundance levels of positive regulators of NF-κB signaling (LIGHT, MTDH, HMGB1, CDC37, and LRRFIP2) were decreased, while negative regulators (APPL2, IKBIP, and ASCC1) were increased in Jusvinza-treated neutrophils. Structural components of NETs (histones and HMGB1) were also decreased in response to Jusvinza treatment. Furthermore, the peptide could inhibit PAD4 activation dependent on Ca2+/ROS and consequently suppress NET release. Additionally, proteins related to lipid metabolic pathways (DBI, HELZ2, MBOAT7, and PLIN3) were identified, some of which regulate the synthesis of lipid metabolites (LTB4 and PGE2) with immunoregulatory properties. Juzvinza treatment also modulates proteins related to neutrophil effector functions, such as phagocytosis/endocytosis (CLTA), migration, and priming of neutrophils (HCLS1, WIP, and WASP), probably decreasing the over-activation of such cells in chronic inflammatory conditions. Proteins are represented as boxes and colored according to their expression levels (blue, decreased; red, increased; grey, not identified). In signaling pathways, the lines indicate regulatory events (arrows: activation, lines: inhibition)
